ARPC4: innate immunity interactions
Curated in InnateDB. Organism: Homo sapiens.

RNF2 interacts with ARPC4 (physical association). coimmunoprecipitation, epithelial cell, prostate gland, PMID 24457600; affinity chromatography technology, PMID 24457600